IRC6 (SGD:S000001939)
Organism: Saccharomyces cerevisiae S288C
Type: Gene Ontology causal activity model

Annotated activities:
- IRC6 acts in vesicle-mediated transport [physical interaction: PMID 22993212]
- IRC6 has protein-macromolecule adaptor activity; input APL2; input YPT31 [direct assay: PMID 22993212]
Other statements:
- IRC6 has no recorded location [no data found: GO_REF:0000015]